MNXR111435: alpha-cryptoxanthin,reduced ferredoxin [iron-sulfur] cluster:oxygen 3-oxidoreductase

Reaction: lutein (MNXM1371524) + 2 an oxidized ferredoxin [iron-sulfur] cluster (MNXM178) + H2O (WATER) = 2 a reduced ferredoxin [iron-sulfur] cluster (MNXM169) + 2 H(+) (MNXM1) + alpha-Cryptoxanthin (MNXM735276) + O2 (MNXM735438)
Mass and charge balanced.
Compounds:
- lutein (MNXM1371524; chebi:28838), C40H56O2, charge 0, SMILES CC1=C[C@H](O)CC(C)(C)[C@H]1/C=C/C(C)=C/C=C/C(C)=C/C=C/C=C(C)/C=C/C=C(C)/C=C/C1=C(C)C[C@@H](O)CC1(C)C
- an oxidized ferredoxin [iron-sulfur] cluster (MNXM178; metacycM:Oxidized-ferredoxins), Fe2S2*8, charge 2, SMILES [*][*][Fe+3]1([*][*])[S-2][Fe+3]([*][*])([*][*])[S-2]1
- H2O (WATER; mnx:WATER), H2O, charge 0, SMILES [H]O[H]
- a reduced ferredoxin [iron-sulfur] cluster (MNXM169; metacycM:Reduced-ferredoxins), Fe2S2*8, charge 1, SMILES [*][*][Fe+2]1([*][*])[S-2][Fe+3]([*][*])([*][*])[S-2]1
- H(+) (MNXM1; mnx:PROTON), H, charge 1, SMILES [H+]
- alpha-Cryptoxanthin (MNXM735276; keggC:C15981), C40H56O, charge 0, SMILES CC1=C[C@H](O)CC(C)(C)C1/C=C/C(C)=C/C=C/C(C)=C/C=C/C=C(C)/C=C/C=C(C)/C=C/C1=C(C)CCCC1(C)C
- O2 (MNXM735438; chebi:15379), O2, charge 0, SMILES O=O
EC numbers: 1.14.15.24 (beta-carotene 3-hydroxylase)

The same reaction in each source database:
- KEGG R07851 (alpha-cryptoxanthin,reduced ferredoxin [iron-sulfur] cluster:oxygen 3-oxidoreductase): alpha-Cryptoxanthin + 2 Reduced ferredoxin + H+ + Oxygen <=> Lutein + 2 Oxidized ferredoxin + H2O
